OR13C8 (olfactory receptor, family 13, subfamily C, member 8)
Signalling relations curated in SPIKE. Organism: Homo sapiens.

Member of: Olfactory receptors-F13 (family)